Olfr742 (MGI:MGI:3030576)
Organism: Mus musculus
Type: Gene Ontology causal activity model

Annotated activities:
- Or11g26 acts causally upstream of or within G protein-coupled receptor signaling pathway [sequence alignment: PMID 14611657]
- Or11g26 acts causally upstream of or within sensory perception of smell [sequence alignment: PMID 14611657]
- Or11g26 has olfactory receptor activity [sequence alignment: PMID 14611657]
Other statements:
- Or11g26 (located in membrane) [sequence alignment: PMID 14611657]